ATF7IP: pathway-derived functional interactions
Reactome functional interaction network. Organism: Homo sapiens.

- ATF7IP acts on [activation] SETD1B, SETDB2, SUV39H1, SUV39H2.
- ATF7IP acts on [catalysis, same complex, shared input] H3-3A, H3C1, H3C15, H4C1.
- ATF7IP is acted on by [catalysis] EHMT1, EHMT2.
- ATF7IP is functionally linked, without direction, to [same complex, shared input] MORC2, MPHOSPH8, PPHLN1, SETDB1, TASOR, TRIM28, ZNF93.